3,3',5-triiodothyroacetic acid
Aves, Comparative Toxicogenomics Database, MeSH C010642

Interactions in context:
- 3,3',5-triiodothyroacetic acid binds to and results in increased activity of THRA protein (PMID 17532181)
